Sinhyotaklisan as a Potential Therapeutic for Psoriasis: Network Pharmacology and Experimental Validation
Sinhyotaklisan as a Potential Therapeutic for Psoriasis: Network Pharmacology and Experimental Validation. Jung-Yun Ahn, et al. Int J Mol Sci. 2025 Jun;26(11). PMC12155304, F4

Illustration of the herb-compound-target-pathway network of SHTLS depicting its effect on psoriasis

Text mining of the figure suggests these Homo sapiens genes: CCL2, HSPA5, FOS, IFNG, IL6, TP53, STAT3, IL1B, ALB, HIF1A, NFE2L2, CTNNB1, IL1A, MAPK3, EGF, PTGS2, ESR1, HSP90AA1, TNF, PPARG, JUN, RELA, CASP3, BCL2, AKT1, PPARA, HMOX1, ERBB2, CCND1, MYC, ICAM1, EGFR, TGFB1, MMP9
